Organism: Plasmodium chabaudi

Member: Cytochrome c oxidase subunit 1, gene COI, UniProt O99255, EC 7.1.1.9
  4 Fe(II)-[cytochrome c] + O2 + 8 H(+)(in) => 4 Fe(III)-[cytochrome c] + 2 H2O + 4 H(+)(out) [RHEA:11436]
  Cofactors: heme, Cu cation
  Location: Mitochondrion inner membrane; Multi-pass membrane protein
  Evidence for the pathway: by similarity

Pathway: oxidative phosphorylation (energy metabolism) in Plasmodium chabaudi.
